Enzyme: palmitoyl-CoA 14-(E/Z)-desaturase
EC 1.14.19.32
Class: Oxidoreductases > Acting on paired donors, with incorporation or reduction of molecular oxygen > With oxidation of a pair of donors resulting in the reduction of O2 to two molecules of water
Systematic name: palmitoyl-CoA,ferrocytochrome b5:oxygen oxidoreductase (14,15 cis/trans-dehydrogenating)

Reaction
  (1) palmitoyl-CoA + 2 ferrocytochrome b5 + O2 + 2 H+ = (14E)-hexadec-14-enoyl-CoA + 2 ferricytochrome b5 + 2 H2O
  (2) palmitoyl-CoA + 2 ferrocytochrome b5 + O2 + 2 H+ = (14Z)-hexadec-14-enoyl-CoA + 2 ferricytochrome b5 + 2 H2O

Reactions in KEGG
  Palmitoyl-CoA + 2 Ferrocytochrome b5 + Oxygen + 2 H+ <=> (14E)-Hexadec-14-enoyl-CoA + 2 Ferricytochrome b5 + 2 H2O (R11011)
  Palmitoyl-CoA + 2 Ferrocytochrome b5 + Oxygen + 2 H+ <=> (14Z)-Hexadec-14-enoyl-CoA + 2 Ferricytochrome b5 + 2 H2O (R11012)

Substrates
  palmitoyl-CoA; ferrocytochrome b5; O2; H+

Products
  (14E)-hexadec-14-enoyl-CoA; ferricytochrome b5; H2O; (14Z)-hexadec-14-enoyl-CoA

Comment
  The enzyme, found in the moth Ostrinia furnacalis (Asian corn borer), produces a mixture of (E)- and (Z)- isomers. The products are subsequently truncated by partial beta-oxidation to a blend of 12(E/Z)-tetradec-12-enoyl-CoA, which are converted to the species-specific sex pheromones (E)- and (Z)-tetradec-12-enoyl acetates.

History
  EC 1.14.19.32 created 2015

References
  Roelofs WL et al. Evolution of moth sex pheromones via ancestral genes. Proc Natl Acad Sci U S A 99:13621-6 (2002) PMID:12237399
  Xue B et al. Novel sex pheromone desaturases in the genomes of corn borers generated through gene duplication and retroposon fusion. Proc Natl Acad Sci U S A 104:4467-72 (2007) PMID:17360547
  Sakai R et al. Alternative suppression of transcription from two desaturase genes is the key for species-specific sex pheromone biosynthesis in two Ostrinia moths. Insect Biochem Mol Biol 39:62-7 (2009) PMID:18992816
